1-deoxy-D-xylulose5-phosphate (cpd08289) in ModelSEED biochemistry

formula C5H9O7P, charge -2, mass 213.0; SMILES CC(=O)[C@@H](O)[C@H](O)COP(=O)([O-])[O-]; InChIKey AJPADPZSRRUGHI-RFZPGFLSSA-L

Synonyms: 1-Deoxy-D-xylulose 5-phosphate; 1-deoxy-5-O-phosphonato-D-xylulose; 1-deoxy-D-threo-pentulose 5-phosphate; 1-deoxy-D-xylulose 5-phosphate; 1-deoxy-D-xylulose 5-phosphate dianion; D-1-deoxyxylulose-5-P; DOXP; DXP

KEGG C11437; MetaCyc DEOXYXYLULOSE-5P; ChEBI 57792; BiGG dxyl5p

Formed in:
- Pyruvate + H+ + Glyceraldehyde3-phosphate <=> CO2 + 1-deoxy-D-xylulose5-phosphate (rxn03909, EC 2.2.1.7)
- NADP + 2-C-methyl-D-erythritol4-phosphate <=> NADPH + H+ + 1-deoxy-D-xylulose5-phosphate (rxn03958, EC 1.1.1.267)
- ATP + 1-Deoxy-D-xylulose <=> ADP + H+ + 1-deoxy-D-xylulose5-phosphate (rxn08380, EC 2.7.1.-)
- NADH + H+ + D-Ribulose5-phosphate => H2O + NAD + 1-deoxy-D-xylulose5-phosphate (rxn43627)
- Donor-H2 + 1-(methylsulfanyl)xylulose 5-phosphate <=> MTTL + 1-deoxy-D-xylulose5-phosphate + Acceptor (rxn47044)
- 2 H+ + D-Ribulose5-phosphate + Donor-H2 <=> H2O + 1-deoxy-D-xylulose5-phosphate + Sulfur-Acceptors (rxn54188)
- GSH + 1-(methylsulfanyl)xylulose 5-phosphate <=> 1-deoxy-D-xylulose5-phosphate + S-(methylsulfanyl)glutathione (rxn54215)
- 2 H+ + Donor-H2 + 1-(methylsulfanyl)xylulose 5-phosphate <=> MTTL + 1-deoxy-D-xylulose5-phosphate + Sulfur-Acceptors (rxn54219)
Consumed in:
- 1-deoxy-D-xylulose5-phosphate + 3-Amino-2-oxopropyl phosphate => 2 H2O + Phosphate + H+ + Pyridoxine phosphate (rxn04070, EC 2.6.99.2)
- L-Tyrosine + 1-deoxy-D-xylulose5-phosphate + C15815 <=> 4-Methyl-5--2-phosphoethyl-thiazole (rxn07296)
- NAD + 4-(Phosphonooxy)-threonine + 1-deoxy-D-xylulose5-phosphate => 2 H2O + NADH + Phosphate + CO2 + H+ + Pyridoxine phosphate (rxn09072)
- ATP + L-Tyrosine + L-Cysteine + 1-deoxy-D-xylulose5-phosphate => H2O + CO2 + PPi + AMP + L-Alanine + H+ + 4-Methyl-5--2-phosphoethyl-thiazole + 4-Hydroxy-benzylalcohol (rxn09310)
- 1-deoxy-D-xylulose5-phosphate + Iminoglycine + Thiocarboxyadenylated-ThiS-Proteins <=> 2 H2O + H+ + 2-[(2R,5Z)-2-Carboxy-4-methylthiazol-5(2H)-ylidene]ethyl phosphate + Thi-S (rxn27289, EC 2.8.1.10)
- NADPH [inside] + 1-deoxy-D-xylulose5-phosphate [outside] <=> NADP [outside] + 2-C-Metnyl-D-erythritol-4-phosphate [outside] (rxn34017, EC 1.1.1.267)
- 1-deoxy-D-xylulose5-phosphate + Iminoglycine + C15814 <=> 2 H2O + C15810 + 2-[(2R,5Z)-2-Carboxy-4-methylthiazol-5(2H)-ylidene]ethyl phosphate (rxn40102)
- 1-deoxy-D-xylulose5-phosphate + Iminoglycine + [sulfur-carrier protein ThiS]-C-terminal Gly-NH-CH2-C(O)SH <=> 2 H2O + 2 H+ + 2-[(2R,5Z)-2-Carboxy-4-methylthiazol-5(2H)-ylidene]ethyl phosphate + [sulfur-carrier protein ThiS]-C-terminal Gly-Gly (rxn49765)
- 1-deoxy-D-xylulose5-phosphate + Iminoglycine + a thiocarboxylated-[ThiS sulfur-carrier protein] <=> 2 H2O + H+ + 2-[(2R,5Z)-2-Carboxy-4-methylthiazol-5(2H)-ylidene]ethyl phosphate + Thi-S (rxn57556)
- 1-deoxy-D-xylulose5-phosphate => D-Ribulose5-phosphate (rxn60094)